Reaction: Isopentenyl diphosphate + trans,trans-Farnesyl diphosphate <-> Diphosphate + (+)-Epi-Isozizaene (SABIO-RK)

Streptomyces coelicolor: epi-isozizaene synthase (EC 4.2.3.37), cyc1 (Q9K499). Source: Genome mining in Streptomyces coelicolor: molecular cloning and characterization of a new sesquiterpene synthase (PMID 16669656).
  Isopentenyl diphosphate + trans,trans-Farnesyl diphosphate => Diphosphate + (+)-Epi-Isozizaene; cofactor Mg2+; recombinant; pH 6.5, 30 °C; kcat 0.049 ± 0.001 s^-1, concentration(trans,trans-Farnesyl diphosphate) 8.3e-08 to 2.49e-06 M, Km(trans,trans-Farnesyl diphosphate) 1.47e-07 ± 1.4e-08 M